Organism: Homo sapiens
Category: Drug Action

Compounds and other labels in the diagram
Nitrate; Silver

Pathway: Silver nitrate Drug Metabolism Action Pathway (PW146220)